SynGO synapse annotation of Nrp1
GO-CAM causal activity model. Organism: Mus musculus.
Rationale: Fig. 4, NRP1 colocalize with clusters of PSD-95 and on spine-like protrusions on dendrites. NRP1 is the receptor for Sema3A. Literal: "we performed double staining with anti-PSD95 and NRP-1 antibodies in the cultured neurons. We found that some of the NRP-1-positive structures were colocalized with PSD-95 clusters and the other in close contact with spine-like protrusions (Fig. 4). When the cultured cortical neurons were exposed to Sema3A, the cluster size of PSD-95 was markedly enhanced (Fig. 4b,d). ... An extensive colocalization of PSD-95 and NRP-1 or actin-rich protrusion was seen. The percentages of double-positive spots with and without Sema3A were 66.9 +/-9.3 and 53.9 +/- 5.6%, respectively (Fig. 4d)." 6/11/2017 Pim - Based on the known transmembrane topology of the protein, the "integral component of ... membrane" term was chosen.. Experimental description: Mouse cortical cultures are used for the staining. Literal From M&M: "Primary cortical culture. Cortical neurons derived from embryonic day 16.5 (E16.5) brains of ICR mice were plated on four-well dishes (Nalgen, Rochester, NY) coated with poly-L-lysine (Sigma) at a density of 4-7." 104 cells per well and grown in Neurobasal medium supplemented with B27 and L-glutamine.

Annotated activities:
1. activity of Nrp1 [cell-based assay, confocal microscopy, immunodetection assay: PMID 16540575]
   occurs in: postsynaptic membrane (part of glutamatergic synapse (part of cerebral cortex)) [PMID 16540575]

Gene products: Nrp1